# FOS
Organism: Homo sapiens

Complexes listed under this subunit:
1. bZIP transcription factor complex, ATF4-FOS: FOS, ATF4 [ComplexPortal; PMID 28566324, 14755292, 23661758, 28186491]
2. bZIP transcription factor complex, ATF7-FOS: FOS, ATF7 [ComplexPortal; PMID 20102225, 14755292, 23661758, 28186491]
3. bZIP transcription factor complex, ATF3-FOS: FOS, ATF3 [ComplexPortal; PMID 32922364, 14755292, 23661758, 28186491]
4. bZIP transcription factor complex, ATF2-FOS: FOS, ATF2 [ComplexPortal; PMID 20102225, 23661758, 14755292, 28186491, 31799611]
5. bZIP transcription factor complex, BACH1-FOS: BACH1, FOS [ComplexPortal; PMID 20102225, 23661758, 33809182, 14755292, 28186491]